3R-7Z-3-hydroxy-hexadec-7-enoyl-ACPs (cpd37203) in ModelSEED biochemistry

formula C27H48N2O9PRS, charge -2; SMILES *[NH2+][C@@H](COP(=O)([O-])OCC(C)(C)[C@@H](O)C(=O)NCCC(=O)NCCSC(=O)C[C@H](O)CCC/C=C\CCCCCCCC)C(*)=O

Synonyms: a (3R,7Z)-3-hydroxy-hexadec-7-enoyl-[acp]

MetaCyc 3R-7Z-3-hydroxy-hexadec-7-enoyl-ACPs

Consumed in:
- NADP + 3R-7Z-3-hydroxy-hexadec-7-enoyl-ACPs <=> NADPH + H+ + 7Z-3-oxo-hexadec-7-enoyl-ACPs (rxn42301)
- 3R-7Z-3-hydroxy-hexadec-7-enoyl-ACPs <=> H2O + 2E-7Z-hexadeca-2-7-dienoyl-ACPs (rxn45433)